perfluorooctanoic acid (part 3 of 9)
Rattus norvegicus, Comparative Toxicogenomics Database, MeSH C023036

- [Zeranol co-treated with perfluorooctanoic acid] results in decreased expression of CNR1 mRNA (PMID 35163327)
- [Zeranol co-treated with perfluorooctanoic acid] affects the expression of CNTF mRNA (PMID 35163327)
- [Zeranol co-treated with perfluorooctanoic acid] results in increased expression of CNTN2 mRNA (PMID 35163327)
- [Zeranol co-treated with perfluorooctanoic acid] results in decreased expression of COL11A2 mRNA (PMID 35163327)
- [Zeranol co-treated with perfluorooctanoic acid] results in decreased expression of COL14A1 mRNA (PMID 35163327)
- [Zeranol co-treated with perfluorooctanoic acid] results in increased expression of COL15A1 mRNA (PMID 35163327)
- [Zeranol co-treated with perfluorooctanoic acid] results in decreased expression of COL17A1 mRNA (PMID 35163327)
- [Zeranol co-treated with perfluorooctanoic acid] results in increased expression of COL17A1 mRNA (PMID 35163327)
- [Zeranol co-treated with perfluorooctanoic acid] results in increased expression of COL1A1 mRNA (PMID 35163327)
- [Zeranol co-treated with perfluorooctanoic acid] results in increased expression of COL1A2 mRNA (PMID 35163327)
- [Zeranol co-treated with perfluorooctanoic acid] results in decreased expression of COL24A1 mRNA (PMID 35163327)
- [Zeranol co-treated with perfluorooctanoic acid] results in decreased expression of COL27A1 mRNA (PMID 35163327)
- [Zeranol co-treated with perfluorooctanoic acid] results in increased expression of COL3A1 mRNA (PMID 35163327)
- [Zeranol co-treated with perfluorooctanoic acid] results in increased expression of COL4A1 mRNA (PMID 35163327)
- [Zeranol co-treated with perfluorooctanoic acid] results in increased expression of COL4A2 mRNA (PMID 35163327)
- [Zeranol co-treated with perfluorooctanoic acid] results in increased expression of COL4A4 mRNA (PMID 35163327)
- [Zeranol co-treated with perfluorooctanoic acid] results in decreased expression of COL4A6 mRNA (PMID 35163327)
- [Zeranol co-treated with perfluorooctanoic acid] results in increased expression of COL5A1 mRNA (PMID 35163327)
- [Zeranol co-treated with perfluorooctanoic acid] results in increased expression of COL5A3 mRNA (PMID 35163327)
- [Zeranol co-treated with perfluorooctanoic acid] results in increased expression of COL6A5 mRNA (PMID 35163327)
- [Zeranol co-treated with perfluorooctanoic acid] results in increased expression of COL6A6 mRNA (PMID 35163327)
- [Zeranol co-treated with perfluorooctanoic acid] results in decreased expression of COL7A1 mRNA (PMID 35163327)
- [Zeranol co-treated with perfluorooctanoic acid] results in increased expression of COL8A1 mRNA (PMID 35163327)
- [Zeranol co-treated with perfluorooctanoic acid] results in decreased expression of COL9A1 mRNA (PMID 35163327)
- [Zeranol co-treated with perfluorooctanoic acid] results in decreased expression of COL9A2 mRNA (PMID 35163327)
- [Zeranol co-treated with perfluorooctanoic acid] results in increased expression of COPZ2 mRNA (PMID 35163327)
- [Zeranol co-treated with perfluorooctanoic acid] results in increased expression of CORIN mRNA (PMID 35163327)
- [Zeranol co-treated with perfluorooctanoic acid] results in decreased expression of CORO2A mRNA (PMID 35163327)
- [Zeranol co-treated with perfluorooctanoic acid] results in increased expression of CORO2B mRNA (PMID 35163327)
- [Zeranol co-treated with perfluorooctanoic acid] results in decreased expression of COX18 mRNA (PMID 35163327)
- [Zeranol co-treated with perfluorooctanoic acid] results in increased expression of COX4I1 mRNA (PMID 35163327)
- [Zeranol co-treated with perfluorooctanoic acid] results in decreased expression of COX6A2 mRNA (PMID 35163327)
- [Zeranol co-treated with perfluorooctanoic acid] results in decreased expression of COX6B2 mRNA (PMID 35163327)
- [Zeranol co-treated with perfluorooctanoic acid] affects the expression of COX7C mRNA (PMID 35163327)
- [Zeranol co-treated with perfluorooctanoic acid] results in decreased expression of COX8B mRNA (PMID 35163327)
- [Zeranol co-treated with perfluorooctanoic acid] results in increased expression of CP mRNA (PMID 35163327)
- [Zeranol co-treated with perfluorooctanoic acid] results in increased expression of CPA1 mRNA (PMID 35163327)
- [Zeranol co-treated with perfluorooctanoic acid] results in increased expression of CPA2 mRNA (PMID 35163327)
- [Zeranol co-treated with perfluorooctanoic acid] results in increased expression of CPE mRNA (PMID 35163327)
- [Zeranol co-treated with perfluorooctanoic acid] results in decreased expression of CPLANE1 mRNA (PMID 35163327)
- [Zeranol co-treated with perfluorooctanoic acid] results in decreased expression of CPM mRNA (PMID 35163327)
- [Zeranol co-treated with perfluorooctanoic acid] results in increased expression of CPNE2 mRNA (PMID 35163327)
- [Zeranol co-treated with perfluorooctanoic acid] results in decreased expression of CPNE7 mRNA (PMID 35163327)
- [Zeranol co-treated with perfluorooctanoic acid] results in increased expression of CPNE8 mRNA (PMID 35163327)
- [Zeranol co-treated with perfluorooctanoic acid] results in increased expression of CPPED1 mRNA (PMID 35163327)
- [Zeranol co-treated with perfluorooctanoic acid] results in increased expression of CPT1A mRNA (PMID 35163327)
- [Zeranol co-treated with perfluorooctanoic acid] results in increased expression of CPT1B mRNA (PMID 35163327)
- [Zeranol co-treated with perfluorooctanoic acid] results in increased expression of CPZ mRNA (PMID 35163327)
- [Zeranol co-treated with perfluorooctanoic acid] results in decreased expression of CRABP2 mRNA (PMID 35163327)
- [Zeranol co-treated with perfluorooctanoic acid] results in increased expression of CRADD mRNA (PMID 35163327)
- [Zeranol co-treated with perfluorooctanoic acid] results in decreased expression of CRCT1 mRNA (PMID 35163327)
- [Zeranol co-treated with perfluorooctanoic acid] results in decreased expression of CREB3L4 mRNA (PMID 35163327)
- [Zeranol co-treated with perfluorooctanoic acid] results in decreased expression of CRIP1 mRNA (PMID 35163327)
- [Zeranol co-treated with perfluorooctanoic acid] results in decreased expression of CRNN mRNA (PMID 35163327)
- [Zeranol co-treated with perfluorooctanoic acid] results in increased expression of CRTAC1 mRNA (PMID 35163327)
- [Zeranol co-treated with perfluorooctanoic acid] results in decreased expression of CRY1 mRNA (PMID 35163327)
- [Zeranol co-treated with perfluorooctanoic acid] results in increased expression of CRY2 mRNA (PMID 35163327)
- [Zeranol co-treated with perfluorooctanoic acid] affects the expression of CRYAB mRNA (PMID 35163327)
- [Zeranol co-treated with perfluorooctanoic acid] results in decreased expression of CSAP1 mRNA (PMID 35163327)
- [Zeranol co-treated with perfluorooctanoic acid] results in decreased expression of CSDC2 mRNA (PMID 35163327)
- [Zeranol co-treated with perfluorooctanoic acid] results in increased expression of CSF1 mRNA (PMID 35163327)
- [Zeranol co-treated with perfluorooctanoic acid] results in increased expression of CSGALNACT1 mRNA (PMID 35163327)
- [Zeranol co-treated with perfluorooctanoic acid] results in increased expression of CSGALNACT2 mRNA (PMID 35163327)
- [Zeranol co-treated with perfluorooctanoic acid] results in increased expression of CSN1S2A mRNA (PMID 35163327)
- [Zeranol co-treated with perfluorooctanoic acid] results in increased expression of CSN2 mRNA (PMID 35163327)
- [Zeranol co-treated with perfluorooctanoic acid] results in increased expression of CSPG4 mRNA (PMID 35163327)
- [Zeranol co-treated with perfluorooctanoic acid] results in decreased expression of CSPG5 mRNA (PMID 35163327)
- [Zeranol co-treated with perfluorooctanoic acid] results in increased expression of CSRP2 mRNA (PMID 35163327)
- [Zeranol co-treated with perfluorooctanoic acid] results in decreased expression of CSRP3 mRNA (PMID 35163327)
- [Zeranol co-treated with perfluorooctanoic acid] results in decreased expression of CTBP2 mRNA (PMID 35163327)
- [Zeranol co-treated with perfluorooctanoic acid] results in increased expression of CTBS mRNA (PMID 35163327)
- [Zeranol co-treated with perfluorooctanoic acid] results in increased expression of CTSD mRNA (PMID 35163327)
- [Zeranol co-treated with perfluorooctanoic acid] results in decreased expression of CTSK mRNA (PMID 35163327)
- [Zeranol co-treated with perfluorooctanoic acid] results in increased expression of CTSW mRNA (PMID 35163327)
- [Zeranol co-treated with perfluorooctanoic acid] results in decreased expression of CTXN1 mRNA (PMID 35163327)
- [Zeranol co-treated with perfluorooctanoic acid] results in increased expression of CUBN mRNA (PMID 35163327)
- [Zeranol co-treated with perfluorooctanoic acid] results in decreased expression of CWH43 mRNA (PMID 35163327)
- [Zeranol co-treated with perfluorooctanoic acid] results in decreased expression of CX3CL1 mRNA (PMID 35163327)
- [Zeranol co-treated with perfluorooctanoic acid] results in increased expression of CXCL1 mRNA (PMID 35163327)
- [Zeranol co-treated with perfluorooctanoic acid] results in increased expression of CXCL10 mRNA (PMID 35163327)
- [Zeranol co-treated with perfluorooctanoic acid] results in increased expression of CXCL11 mRNA (PMID 35163327)
- [Zeranol co-treated with perfluorooctanoic acid] results in increased expression of CXCL12 mRNA (PMID 35163327)
- [Zeranol co-treated with perfluorooctanoic acid] results in decreased expression of CXCL17 mRNA (PMID 35163327)
- [Zeranol co-treated with perfluorooctanoic acid] results in decreased expression of CXXC4 mRNA (PMID 35163327)
- [Zeranol co-treated with perfluorooctanoic acid] results in increased expression of CYB5R3 mRNA (PMID 35163327)
- [Zeranol co-treated with perfluorooctanoic acid] affects the expression of CYC1 mRNA (PMID 35163327)
- [Zeranol co-treated with perfluorooctanoic acid] results in increased expression of CYGB mRNA (PMID 35163327)
- [Zeranol co-treated with perfluorooctanoic acid] results in decreased expression of CYP11B3 mRNA (PMID 35163327)
- [Zeranol co-treated with perfluorooctanoic acid] results in increased expression of CYP2D1 mRNA (PMID 35163327)
- [Zeranol co-treated with perfluorooctanoic acid] results in decreased expression of CYP2E1 mRNA (PMID 35163327)
- [Zeranol co-treated with perfluorooctanoic acid] results in increased expression of CYP4B1 mRNA (PMID 35163327)
- [Zeranol co-treated with perfluorooctanoic acid] affects the expression of CYP4F18 mRNA (PMID 35163327)
- [Zeranol co-treated with perfluorooctanoic acid] results in increased expression of CYYR1 mRNA (PMID 35163327)
- [Zeranol co-treated with perfluorooctanoic acid] results in decreased expression of DA2-19 mRNA (PMID 35163327)
- [Zeranol co-treated with perfluorooctanoic acid] results in increased expression of DAGLB mRNA (PMID 35163327)
- [Zeranol co-treated with perfluorooctanoic acid] results in increased expression of DAP mRNA (PMID 35163327)
- [Zeranol co-treated with perfluorooctanoic acid] results in increased expression of DAPK2 mRNA (PMID 35163327)
- [Zeranol co-treated with perfluorooctanoic acid] affects the expression of DAPL1 mRNA (PMID 35163327)
- [Zeranol co-treated with perfluorooctanoic acid] results in increased expression of DAW1 mRNA (PMID 35163327)
- [Zeranol co-treated with perfluorooctanoic acid] affects the expression of DBI mRNA (PMID 35163327)
- [Zeranol co-treated with perfluorooctanoic acid] results in increased expression of DBP mRNA (PMID 35163327)
- [Zeranol co-treated with perfluorooctanoic acid] results in increased expression of DCLK1 mRNA (PMID 35163327)
- [Zeranol co-treated with perfluorooctanoic acid] results in decreased expression of DCP2 mRNA (PMID 35163327)
- [Zeranol co-treated with perfluorooctanoic acid] results in increased expression of DCST1 mRNA (PMID 35163327)
- [Zeranol co-treated with perfluorooctanoic acid] results in decreased expression of DCUN1D2 mRNA (PMID 35163327)
- [Zeranol co-treated with perfluorooctanoic acid] results in decreased expression of DDIT4L mRNA (PMID 35163327)
- [Zeranol co-treated with perfluorooctanoic acid] results in increased expression of DDO mRNA (PMID 35163327)
- [Zeranol co-treated with perfluorooctanoic acid] results in increased expression of DECR1 mRNA (PMID 35163327)
- [Zeranol co-treated with perfluorooctanoic acid] results in decreased expression of DEDD2 mRNA (PMID 35163327)
- [Zeranol co-treated with perfluorooctanoic acid] results in decreased expression of DES mRNA (PMID 35163327)
- [Zeranol co-treated with perfluorooctanoic acid] results in increased expression of DGAT1 mRNA (PMID 35163327)
- [Zeranol co-treated with perfluorooctanoic acid] results in increased expression of DGAT2 mRNA (PMID 35163327)
- [Zeranol co-treated with perfluorooctanoic acid] results in increased expression of DGKB mRNA (PMID 35163327)
- [Zeranol co-treated with perfluorooctanoic acid] results in decreased expression of DGKI mRNA (PMID 35163327)
- [Zeranol co-treated with perfluorooctanoic acid] results in increased expression of DHCR7 mRNA (PMID 35163327)
- [Zeranol co-treated with perfluorooctanoic acid] results in increased expression of DHH mRNA (PMID 35163327)
- [Zeranol co-treated with perfluorooctanoic acid] results in decreased expression of DHRS7C mRNA (PMID 35163327)
- [Zeranol co-treated with perfluorooctanoic acid] results in increased expression of DHRS7L1 mRNA (PMID 35163327)
- [Zeranol co-treated with perfluorooctanoic acid] results in increased expression of DHRS9 mRNA (PMID 35163327)
- [Zeranol co-treated with perfluorooctanoic acid] results in decreased expression of DIRAS3 mRNA (PMID 35163327)
- [Zeranol co-treated with perfluorooctanoic acid] results in decreased expression of DLG3 mRNA (PMID 35163327)
- [Zeranol co-treated with perfluorooctanoic acid] results in decreased expression of DLGAP1 mRNA (PMID 35163327)
- [Zeranol co-treated with perfluorooctanoic acid] results in decreased expression of DLK2 mRNA (PMID 35163327)
- [Zeranol co-treated with perfluorooctanoic acid] results in increased expression of DLL4 mRNA (PMID 35163327)
- [Zeranol co-treated with perfluorooctanoic acid] results in decreased expression of DLX3 mRNA (PMID 35163327)
- [Zeranol co-treated with perfluorooctanoic acid] results in increased expression of DLX5 mRNA (PMID 35163327)
- [Zeranol co-treated with perfluorooctanoic acid] results in decreased expression of DMPK mRNA (PMID 35163327)
- [Zeranol co-treated with perfluorooctanoic acid] results in increased expression of DMRT3 mRNA (PMID 35163327)
- [Zeranol co-treated with perfluorooctanoic acid] results in decreased expression of DNAH1 mRNA (PMID 35163327)
- [Zeranol co-treated with perfluorooctanoic acid] results in decreased expression of DNAH11 mRNA (PMID 35163327)
- [Zeranol co-treated with perfluorooctanoic acid] results in decreased expression of DNAJB5 mRNA (PMID 35163327)
- [Zeranol co-treated with perfluorooctanoic acid] results in decreased expression of DNAJC6 mRNA (PMID 35163327)
- [Zeranol co-treated with perfluorooctanoic acid] results in decreased expression of DOK7 mRNA (PMID 35163327)
- [Zeranol co-treated with perfluorooctanoic acid] results in increased expression of DPEP1 mRNA (PMID 35163327)
- [Zeranol co-treated with perfluorooctanoic acid] results in decreased expression of DPH6 mRNA (PMID 35163327)
- [Zeranol co-treated with perfluorooctanoic acid] results in increased expression of DPP4 mRNA (PMID 35163327)
- [Zeranol co-treated with perfluorooctanoic acid] results in increased expression of DPP6 mRNA (PMID 35163327)
- [Zeranol co-treated with perfluorooctanoic acid] results in increased expression of DPT mRNA (PMID 35163327)
- [Zeranol co-treated with perfluorooctanoic acid] affects the expression of DRP2 mRNA (PMID 35163327)
- [Zeranol co-treated with perfluorooctanoic acid] results in decreased expression of DSC1 mRNA (PMID 35163327)
- [Zeranol co-treated with perfluorooctanoic acid] results in decreased expression of DSCAM mRNA (PMID 35163327)
- [Zeranol co-treated with perfluorooctanoic acid] results in decreased expression of DSG1 mRNA (PMID 35163327)
- [Zeranol co-treated with perfluorooctanoic acid] results in decreased expression of DSG3 mRNA (PMID 35163327)
- [Zeranol co-treated with perfluorooctanoic acid] results in decreased expression of DSG4 mRNA (PMID 35163327)
- [Zeranol co-treated with perfluorooctanoic acid] results in decreased expression of DSP mRNA (PMID 35163327)
- [Zeranol co-treated with perfluorooctanoic acid] results in decreased expression of DTNB mRNA (PMID 35163327)
- [Zeranol co-treated with perfluorooctanoic acid] results in decreased expression of DUOX2 mRNA (PMID 35163327)
- [Zeranol co-treated with perfluorooctanoic acid] results in decreased expression of DUSP13A mRNA (PMID 35163327)
- [Zeranol co-treated with perfluorooctanoic acid] results in decreased expression of DUSP16 mRNA (PMID 35163327)
- [Zeranol co-treated with perfluorooctanoic acid] results in decreased expression of DUSP26 mRNA (PMID 35163327)
- [Zeranol co-treated with perfluorooctanoic acid] results in decreased expression of DUSP29 mRNA (PMID 35163327)
- [Zeranol co-treated with perfluorooctanoic acid] results in decreased expression of DUT mRNA (PMID 35163327)
- [Zeranol co-treated with perfluorooctanoic acid] results in decreased expression of DZANK1 mRNA (PMID 35163327)
- [Zeranol co-treated with perfluorooctanoic acid] results in decreased expression of DZIP1-PS1 mRNA (PMID 35163327)
- [Zeranol co-treated with perfluorooctanoic acid] results in increased expression of EBF3 mRNA (PMID 35163327)
- [Zeranol co-treated with perfluorooctanoic acid] results in increased expression of EBPL mRNA (PMID 35163327)
- [Zeranol co-treated with perfluorooctanoic acid] results in increased expression of ECH1 mRNA (PMID 35163327)
- [Zeranol co-treated with perfluorooctanoic acid] results in increased expression of ECM1 mRNA (PMID 35163327)
- [Zeranol co-treated with perfluorooctanoic acid] results in increased expression of ECRG4 mRNA (PMID 35163327)
- [Zeranol co-treated with perfluorooctanoic acid] results in increased expression of EDNRB mRNA (PMID 35163327)
- [Zeranol co-treated with perfluorooctanoic acid] results in decreased expression of EEF1A2 mRNA (PMID 35163327)
- [Zeranol co-treated with perfluorooctanoic acid] results in increased expression of EFCAB6 mRNA (PMID 35163327)
- [Zeranol co-treated with perfluorooctanoic acid] results in increased expression of EFHD1 mRNA (PMID 35163327)
- [Zeranol co-treated with perfluorooctanoic acid] results in decreased expression of EFNA3 mRNA (PMID 35163327)
- [Zeranol co-treated with perfluorooctanoic acid] results in decreased expression of EFNA4 mRNA (PMID 35163327)
- [Zeranol co-treated with perfluorooctanoic acid] results in decreased expression of EFNB3 mRNA (PMID 35163327)
- [Zeranol co-treated with perfluorooctanoic acid] results in increased expression of EFR3B mRNA (PMID 35163327)
- [Zeranol co-treated with perfluorooctanoic acid] results in decreased expression of EGFL6 mRNA (PMID 35163327)
- [Zeranol co-treated with perfluorooctanoic acid] results in decreased expression of EGR1 mRNA (PMID 35163327)
- [Zeranol co-treated with perfluorooctanoic acid] results in decreased expression of EGR3 mRNA (PMID 35163327)
- [Zeranol co-treated with perfluorooctanoic acid] results in increased expression of EHD1 mRNA (PMID 35163327)
- [Zeranol co-treated with perfluorooctanoic acid] results in increased expression of EHD2 mRNA (PMID 35163327)
- perfluorobutyric acid affects the reaction [perfluorooctanoic acid results in increased expression of EHHADH mRNA] (PMID 34695511)
- perfluorooctane sulfonic acid affects the reaction [perfluorooctanoic acid results in increased expression of EHHADH mRNA] (PMID 34695511)
- [Zeranol co-treated with perfluorooctanoic acid] results in decreased expression of EIF3EL1 mRNA (PMID 35163327)
- [Zeranol co-treated with perfluorooctanoic acid] results in increased expression of ELFN1 mRNA (PMID 35163327)
- [Zeranol co-treated with perfluorooctanoic acid] results in decreased expression of ELMOD1 mRNA (PMID 35163327)
- [Zeranol co-treated with perfluorooctanoic acid] results in decreased expression of ELN mRNA (PMID 35163327)
- [Zeranol co-treated with perfluorooctanoic acid] results in decreased expression of ELOC mRNA (PMID 35163327)
- [Zeranol co-treated with perfluorooctanoic acid] results in decreased expression of ELOVL3 mRNA (PMID 35163327)
- [Zeranol co-treated with perfluorooctanoic acid] results in decreased expression of ELOVL4 mRNA (PMID 35163327)
- [Zeranol co-treated with perfluorooctanoic acid] results in decreased expression of EMC6 mRNA (PMID 35163327)
- [Zeranol co-treated with perfluorooctanoic acid] results in decreased expression of EMID1 mRNA (PMID 35163327)
- [Zeranol co-treated with perfluorooctanoic acid] results in decreased expression of EMILIN1 mRNA (PMID 35163327)
- [Zeranol co-treated with perfluorooctanoic acid] results in increased expression of EMILIN2 mRNA (PMID 35163327)
- [Zeranol co-treated with perfluorooctanoic acid] results in decreased expression of EMILIN3 mRNA (PMID 35163327)
- [Zeranol co-treated with perfluorooctanoic acid] results in increased expression of EMP3 mRNA (PMID 35163327)
- [Zeranol co-treated with perfluorooctanoic acid] results in increased expression of EN1 mRNA (PMID 35163327)
- [Zeranol co-treated with perfluorooctanoic acid] results in increased expression of ENG mRNA (PMID 35163327)
- [Zeranol co-treated with perfluorooctanoic acid] results in increased expression of ENGASE mRNA (PMID 35163327)
- [Zeranol co-treated with perfluorooctanoic acid] results in decreased expression of ENO2 mRNA (PMID 35163327)
- [Zeranol co-treated with perfluorooctanoic acid] results in decreased expression of ENO3 mRNA (PMID 35163327)
- [Zeranol co-treated with perfluorooctanoic acid] results in increased expression of ENPP3 mRNA (PMID 35163327)
- [Zeranol co-treated with perfluorooctanoic acid] results in increased expression of ENTPD2 mRNA (PMID 35163327)
- [Zeranol co-treated with perfluorooctanoic acid] results in decreased expression of ENTPD8 mRNA (PMID 35163327)
- [Zeranol co-treated with perfluorooctanoic acid] results in increased expression of EPAS1 mRNA (PMID 35163327)
- [Zeranol co-treated with perfluorooctanoic acid] results in decreased expression of EPHA1 mRNA (PMID 35163327)
- [Zeranol co-treated with perfluorooctanoic acid] results in decreased expression of EPHA7 mRNA (PMID 35163327)
- [Zeranol co-treated with perfluorooctanoic acid] results in decreased expression of EPHA8 mRNA (PMID 35163327)
- [Zeranol co-treated with perfluorooctanoic acid] results in decreased expression of EPHB1 mRNA (PMID 35163327)
- [Zeranol co-treated with perfluorooctanoic acid] results in decreased expression of EPHB3 mRNA (PMID 35163327)
- [Zeranol co-treated with perfluorooctanoic acid] results in decreased expression of EPN3 mRNA (PMID 35163327)
- [Zeranol co-treated with perfluorooctanoic acid] results in increased expression of EPS8L1 mRNA (PMID 35163327)
- [Zeranol co-treated with perfluorooctanoic acid] results in decreased expression of EPS8L2 mRNA (PMID 35163327)
- [Zeranol co-treated with perfluorooctanoic acid] results in decreased expression of ERBB3 mRNA (PMID 35163327)
- [Zeranol co-treated with perfluorooctanoic acid] results in decreased expression of ERBB4 mRNA (PMID 35163327)
- [Zeranol co-treated with perfluorooctanoic acid] results in increased expression of ESAM mRNA (PMID 35163327)
- [Zeranol co-treated with perfluorooctanoic acid] results in increased expression of ESM1 mRNA (PMID 35163327)
- [Zeranol co-treated with perfluorooctanoic acid] results in decreased expression of ESPN mRNA (PMID 35163327)
- [Zeranol co-treated with perfluorooctanoic acid] results in decreased expression of ESYT3 mRNA (PMID 35163327)
- [Zeranol co-treated with perfluorooctanoic acid] results in increased expression of ETFB mRNA (PMID 35163327)
- [Zeranol co-treated with perfluorooctanoic acid] results in decreased expression of ETV4 mRNA (PMID 35163327)
- [Zeranol co-treated with perfluorooctanoic acid] results in decreased expression of ETV5 mRNA (PMID 35163327)
- [Zeranol co-treated with perfluorooctanoic acid] results in decreased expression of EXOC3L4 mRNA (PMID 35163327)
- [Zeranol co-treated with perfluorooctanoic acid] results in decreased expression of EYA1 mRNA (PMID 35163327)
- [Zeranol co-treated with perfluorooctanoic acid] results in increased expression of EYA2 mRNA (PMID 35163327)
- [Zeranol co-treated with perfluorooctanoic acid] results in decreased expression of EYA4 mRNA (PMID 35163327)
- [Zeranol co-treated with perfluorooctanoic acid] results in increased expression of EYA4 mRNA (PMID 35163327)
- [Zeranol co-treated with perfluorooctanoic acid] results in decreased expression of EZR mRNA (PMID 35163327)
- [Zeranol co-treated with perfluorooctanoic acid] results in decreased expression of F5 mRNA (PMID 35163327)
- [Zeranol co-treated with perfluorooctanoic acid] results in increased expression of FA2H mRNA (PMID 35163327)
- [Zeranol co-treated with perfluorooctanoic acid] affects the expression of FABP3 mRNA (PMID 35163327)
- [Zeranol co-treated with perfluorooctanoic acid] results in increased expression of FADS3 mRNA (PMID 35163327)
- [Zeranol co-treated with perfluorooctanoic acid] results in increased expression of FAH mRNA (PMID 35163327)
- [Zeranol co-treated with perfluorooctanoic acid] results in decreased expression of FAIM mRNA (PMID 35163327)
- [Zeranol co-treated with perfluorooctanoic acid] results in decreased expression of FAM110C mRNA (PMID 35163327)
- [Zeranol co-treated with perfluorooctanoic acid] results in increased expression of FAM114A1L1 mRNA (PMID 35163327)
- [Zeranol co-treated with perfluorooctanoic acid] results in decreased expression of FAM115C mRNA (PMID 35163327)
- [Zeranol co-treated with perfluorooctanoic acid] results in increased expression of FAM117A mRNA (PMID 35163327)
- [Zeranol co-treated with perfluorooctanoic acid] results in decreased expression of FAM118B mRNA (PMID 35163327)
- [Zeranol co-treated with perfluorooctanoic acid] results in decreased expression of FAM131B mRNA (PMID 35163327)
- [Zeranol co-treated with perfluorooctanoic acid] results in increased expression of FAM160A1 mRNA (PMID 35163327)
- [Zeranol co-treated with perfluorooctanoic acid] results in increased expression of FAM167B mRNA (PMID 35163327)
- [Zeranol co-treated with perfluorooctanoic acid] results in decreased expression of FAM169A mRNA (PMID 35163327)
- [Zeranol co-treated with perfluorooctanoic acid] results in decreased expression of FAM174B mRNA (PMID 35163327)
- [Zeranol co-treated with perfluorooctanoic acid] results in decreased expression of FAM181B mRNA (PMID 35163327)
- [Zeranol co-treated with perfluorooctanoic acid] results in decreased expression of FAM184A mRNA (PMID 35163327)
- [Zeranol co-treated with perfluorooctanoic acid] results in decreased expression of FAM184B mRNA (PMID 35163327)
- [Zeranol co-treated with perfluorooctanoic acid] results in increased expression of FAM217B mRNA (PMID 35163327)
- [Zeranol co-treated with perfluorooctanoic acid] results in decreased expression of FAM227A mRNA (PMID 35163327)
- [Zeranol co-treated with perfluorooctanoic acid] results in decreased expression of FAM25A mRNA (PMID 35163327)
- [Zeranol co-treated with perfluorooctanoic acid] results in decreased expression of FAM50A mRNA (PMID 35163327)
- [Zeranol co-treated with perfluorooctanoic acid] results in increased expression of FAM69C mRNA (PMID 35163327)
- [Zeranol co-treated with perfluorooctanoic acid] results in decreased expression of FAM83B mRNA (PMID 35163327)
- [Zeranol co-treated with perfluorooctanoic acid] results in decreased expression of FAM83C mRNA (PMID 35163327)
- [Zeranol co-treated with perfluorooctanoic acid] results in decreased expression of FAM83E mRNA (PMID 35163327)
